Organism: Homo sapiens

Complexes listed under this subunit:
[this subunit] x2 [PDB; PDB:4fg9, PDB:4fg8]

Subunit: CAMK1